# FadP regulon

Organism: Burkholderia cepacia AMMD
Source: RegPrecise 3
Regulator type: Transcription factor
Size: 16 genes in 9 operons
Method: comparative genomics reconstruction; positions are relative to the first gene's start codon

Regulated operons:
- etfD. Site: TAGAACGATCGTGCTA at -104 (score 5.7). Genes: etfD (Bamb_1346): Electron transfer flavoprotein-ubiquinone oxidoreductase (EC 1.5.5.1).
- fadD2. Site: TGGCACGATCGTTCGC at -59 (score 5.2). Genes: fadD2 (Bamb_2606): Long-chain-fatty-acid--CoA ligase (EC 6.2.1.3).
- fadD1. Site: TAGCACGACCATTCGA at -39 (score 5.3). Genes: fadD1 (Bamb_0451): Long-chain-fatty-acid--CoA ligase (EC 6.2.1.3).
- fadP. Site: TAGTACGGCCGTTCGA at -51 (score 5.3). Genes: fadP (Bamb_2773): Predicted transcriptional regulator for fatty acid degradation FadP, TetR family.
- fadB-pncA-fadA. Site: TTGAACGACCGTGCTT at -116 (score 5.3). Genes: fadB (Bamb_1894): Enoyl-CoA hydratase (EC 4.2.1.17) / Delta(3)-cis-delta(2)-trans-enoyl-CoA isomerase (EC 5.3.3.8) / 3-hydroxyacyl-CoA dehydrogenase (EC 1.1.1.35) / 3-hydroxybutyryl-CoA epimerase (EC 5.1.2.3); pncA (Bamb_1893): Nicotinamidase (EC 3.5.1.19); fadA (Bamb_1892): 3-ketoacyl-CoA thiolase (EC 2.3.1.16).
- nppD. Site: TCGCACGACCGTTCGT at -136 (score 5.5). Genes: nppD (Bamb_3013): 2-nitropropane dioxygenase NPD.
- etfB-etfA. Site: TAGAACGACCGTTCGC at -144 (score 5.6). Genes: etfB (Bamb_0938): Electron transfer flavoprotein, beta subunit; etfA (Bamb_0939): Electron transfer flavoprotein, alpha subunit.
- Bamb_3540. Site: CAGAACGGCCATTCGA at -196 (score 4.8). Genes: Bamb_3540: Acetyl-CoA hydrolase (EC 3.1.2.1).
- Bamb_2271-acdQ-acdP-maoC-echI. Site: TAGCACGATCGTTCAC at -62 (score 5.4). Genes: Bamb_2271: Conserved hypothetical protein DUF1178; acdQ (Bamb_2270): Acyl-CoA dehydrogenase domain protein; acdP (Bamb_2269): acyl-CoA dehydrogenase domain-containing protein; maoC (Bamb_2268): Putative (R)-specific enoyl-CoA hydratase, MaoC- like; echI (Bamb_2267): MaoC domain protein dehydratase.

Biological process: Fatty acid degradation
Regulator family: TetR
Regulator locus tag: Bamb_2773
Regulog: FadP - Burkholderia
